L-valine biosynthesis in Thermoanaerobacter sp. (strain X514)

Class: Amino-acid biosynthesis

Sub-pathway: L-valine from pyruvate
Step 2 of 4: Ketol-acid reductoisomerase (NADP(+)), gene ilvC (Teth514_0013), UniProt B0K0Y0, EC 1.1.1.86
  (2R)-2,3-dihydroxy-3-methylbutanoate + NADP(+) = (2S)-2-acetolactate + NADPH + H(+) [RHEA:22068]
  (2R,3R)-2,3-dihydroxy-3-methylpentanoate + NADP(+) = (S)-2-ethyl-2-hydroxy-3-oxobutanoate + NADPH + H(+) [RHEA:13493]
  Cofactors: Mg(2+)
  Evidence for the pathway: by sequence model
